GET3 (SGD:S000002258)
Organism: Saccharomyces cerevisiae S288C
Type: Gene Ontology causal activity model

Annotated activities:
- GET3 has ATP hydrolysis activity [direct assay: PMID 12680698]
- GET3 has guanyl-nucleotide exchange factor activity [direct assay: PMID 18261907]
- GET3 acts in post-translational protein targeting to endoplasmic reticulum membrane [direct assay: PMID 20850366]
- GET3 acts in response to heat [mutant phenotype: PMID 12680698]
- GET3 acts in response to metal ion [mutant phenotype: PMID 12680698]
- GET3 acts in retrograde vesicle-mediated transport, Golgi to endoplasmic reticulum [direct assay, genetic interaction, mutant phenotype: PMID 16269340]
- GET3 acts in tail-anchored membrane protein insertion into ER membrane [mutant phenotype: PMID 18724936]
- GET3 acts in pheromone response MAPK cascade [mutant phenotype: PMID 18261907]
- GET3 has protein folding chaperone; part of cellular response to oxidative stress [direct assay: PMID 25242142]
- GET3 has zinc ion binding [automatically integrated combinatorial: PMID 30358795]
Other statements:
- GET3 (located in cytosol) [high throughput direct assay: PMID 26928762]
- GET3 (located in endoplasmic reticulum) [high throughput direct assay: PMID 14562095]
- GET3 (part of GET complex) [physical interaction: PMID 16269340]